Candidate Homo sapiens genes, from OCR of the figure and alias matching: DKK1, LRP5, LRP6, GSK3B, APC, CTNNB1, BCL9

Caption: Schematic representation of the modulation of WNT/β-catenin signaling pathway by natural compounds in cancers. The nucleus is indicated by a dashed circle, black arrows mark the stimulatory effect and the inhibitory effect is marked by red bar-headed arrows. (* an agent in the clinical trial). ALT, alantolactone, APC, adenomatous polyposis coli; AXIN, axis inhibition protein; BCL9, B-cell lymphoma 9; BRG1, Brahma-related gene-1; CBP, CREB-binding protein; CK1, casein kinase 1; DKK, Dickkopf; DVL, disheveled protein; EGCG, epigallocatechin-3-gallate; EVI/WLS, Evenness interrupted/Wntless; FZD, frizzled; GSK3β, glycogen synthase kinase 3β; LRP, lipoprotein receptor-related protein; Pygo, Pygopus; TCF/LEF, T-cell factor/Lymphoid enhancer factor; Ub; Ubiquitin; WIF1, WNT inhibitory factor 1; β-TrCP, β-transducin repeat-containing protein
Paper: Therapeutic Potential of Natural Compounds to Modulate WNT/β-Catenin Signaling in Cancer: Current State of Art and Challenges. Anna Gajos-Michniewicz, et al. Int J Mol Sci. 2024 Dec;25(23). PMC11641450, F2
Pathway figure: Modulation of WNT/Beta-catenin signaling pathway by natural compounds in cancers
